A glycan

[Properties]
- Mass: 365.3 (Asn)
- Composition: (Gal)1 (GlcNAc)1 (Asn)1

This glycan is (Gal)1 (GlcNAc)1 (Asn)1.
KEGG glycan G10629
